EC 3.2.1.176: cellulose 1,4-beta-cellobiosidase (reducing end)

Reaction catalysed:
- Hydrolysis of (1->4)-beta-D-glucosidic linkages in cellulose and similar substrates, releasing cellobiose from the reducing ends of the chains
Other names: cellulase SS; endoglucanase SS
Comments:
- Some exocellulases, most of which belong to the glycoside hydrolase family 48 (GH48), act at the reducing ends of cellulose and similar substrates.
- The CelS enzyme from Clostridium thermocellum is the most abundant subunit of the cellulosome formed by the organism.
- It liberates cellobiose units from the reducing end by hydrolysis of the glycosidic bond, employing an inverting reaction mechanism.
- Different from EC 3.2.1.91, which attacks cellulose from the non-reducing end.
Class: Hydrolases (EC 3.-.-.-) > Glycosylases (EC 3.2.-.-) > Glycosidases, i.e. enzymes hydrolyzing O- and S-glycosyl compounds (EC 3.2.1.-)

Swiss-Prot proteins (2 in 2 organisms):
- Acetivibrio thermocellus (Hungateiclostridium thermocellum) (Clostridium thermocellum): celS (P0C2S5)
- Acetivibrio thermocellus (strain ATCC 27405 / DSM 1237 / JCM 9322 / NBRC 103400 / NCIMB 10682 / NRRL B-4536 / VPI 7372) (Clostridium thermocellum): celS (A3DH67)
